Pathway figure: UPR pathway
Paper: Endoplasmic Reticulum Stress and Its Role in Metabolic Reprogramming of Cancer. Salvatore Zarrella, et al. Metabolites. 2025 Apr;15(4). PMC12029571, F4
Automatic matches of the figure's words to Homo sapiens gene names (unchecked): ATF6, XBP1, TRAF2, ATF4

Caption: UPR pathway. The red line indicates XBP1s. IRE1 pathway: in response to ER stress, IRE1 undergoes oligomerization and autophosphorylation, triggering the splicing of XBP1. The spliced form of XBP1 (XBP1s) acts as a transcription factor to activate genes associated with the unfolded protein response (UPR). Additionally, the RNase domain of IRE1α mediates the degradation of specific mRNAs and microRNAs through a process called IRE1α-dependent decay (RIDD). IRE1α also interacts with tumor necrosis factor receptor-associated protein (TRAF-2), resulting in the phosphorylation of c-Jun N-terminal kinase (JNK) and in the degradation of IκB, which leads to the activation of NF-κB signaling. PERK pathway: PERK phosphorylates eIF2α, which in turn stimulates ATF4. ATF4 regulates the expression of genes involved in the cellular stress response. ATF6 pathway: ATF6 is cleaved by the proteases S1P and S2P to produce its active form, ATF6f. ATF6f then translocates to the nucleus, where it initiates the transcription of genes involved in the UPR. Created with BioRender.com
